Regulon: FnrN regulon
Species: Rhodobacterales bacterium HTCC2654
Database: RegPrecise 3
Biological process: Oxidative stress response; Nitrogen fixation
Effector: Oxygen
Regulator family: CRP
Regulator locus tag: RB2654_10044
Regulog: FnrN - Rhodobacterales
Regulator type: Transcription factor
Regulation mode: activator (repressor)
Size: 18 genes in 8 operons
Method: comparative genomics reconstruction; positions are relative to the first gene's start codon

Regulated operons:
Operon uspA
  Sites: ACCTTGATCCATGTCAAAAC at -143 (score 5.4); GATTTGACACATATCAAAGC at -100 (score 5.3)
  uspA (RB2654_10034): Predicted universal stress protein UspA
Operon fnrN
  Site: ACATTGATACGGATCAAATG at -29 (score 5.3)
  fnrN (RB2654_10044): Nitrogen fixation and oxygen response transcriptional regulator FnrN, Crp family
Operon hemA
  Site: GGTTTGATCCACGTCAACGC at -127 (score 5.3)
  hemA (RB2654_03389): 5-aminolevulinate synthase (EC 2.3.1.37)
Operon ccoG-ccoH-ccoI-ccoS
  Site: ATGTTGATCCAAGTCAAGGC at 0 (score 5.2)
  ccoG (RB2654_10004): Type cbb3 cytochrome oxidase biogenesis protein CcoG, involved in Cu oxidation
  ccoH (RB2654_09999): Type cbb3 cytochrome oxidase biogenesis protein CcoH
  ccoI (RB2654_09994): Type cbb3 cytochrome oxidase biogenesis protein CcoI; Copper-translocating P-type ATPase (EC 3.6.3.4)
  ccoS (RB2654_09989): Type cbb3 cytochrome oxidase biogenesis protein CcoS, involved in heme b insertion
Operon ccoN-ccoO-ccoQ-ccoP
  Sites: GCTTTGATATGTGTCAAATC at -168 (score 5.3); GTTTTGACATGGATCAAGGT at -125 (score 5.4)
  ccoN (RB2654_10029): Cytochrome c oxidase subunit CcoN (EC 1.9.3.1)
  ccoO (RB2654_10024): Cytochrome c oxidase subunit CcoO (EC 1.9.3.1)
  ccoQ (RB2654_10019): Cytochrome c oxidase subunit CcoQ (EC 1.9.3.1)
  ccoP (RB2654_10014): Cytochrome c oxidase subunit CcoP (EC 1.9.3.1)
Operon hemN
  Site: CATTTGATCCGTATCAATGT at -52 (score 5.3)
  hemN (RB2654_10049): Coproporphyrinogen III oxidase, oxygen-independent (EC 1.3.99.22)
Operon ctaD
  Site: TCCTTGACCCGGATCAAACA at -212 (score 5.6)
  ctaD (RB2654_08222): Cytochrome c oxidase polypeptide I (EC 1.9.3.1)
Operon ctaC-ctaB-ctaX-ctaG-ctaE
  Site: GCATTGATCTGCATCAATCG at -192 (score 5.3)
  ctaC (RB2654_06514): Cytochrome c oxidase polypeptide II (EC 1.9.3.1)
  ctaB (RB2654_06509): Heme O synthase, protoheme IX farnesyltransferase (EC 2.5.1.-) COX10-CtaB
  ctaX (RB2654_06504): Hypothetical protein in cta gene cluster
  ctaG (RB2654_06499): Cytochrome oxidase biogenesis protein Cox11-CtaG, copper delivery to Cox1
  ctaE (RB2654_06494): Cytochrome c oxidase polypeptide III (EC 1.9.3.1)
